Ligand: pergolide
Type: synthetic organic, approved drug

Targets:
- 5-HT1A receptor [HTR1A] (agonist, partial agonist; pKi 8.7; human; PMID 12388666)
- 5-HT1B receptor [HTR1B] (agonist, full agonist; pKi 6.6; human; PMID 12388666)
- 5-HT1D receptor [HTR1D] (agonist, partial agonist; pKi 7.9; human; PMID 12388666)
- 5-HT2A receptor [HTR2A] (agonist, full agonist; pKi 8.1; human; PMID 12388666)
- 5-HT2B receptor [HTR2B] (agonist, full agonist; pKi 8.2; human; PMID 12388666)
- 5-HT2C receptor [HTR2C] (agonist, partial agonist; pKi 6.5; human; PMID 12388666)
- 5-HT6 receptor [Htr6] (agonist, full agonist; pKi 7.5; rat; PMID 7680751)
- 5-HT7 receptor [Htr7] (agonist, full agonist; pKi 8.3-9.0; rat; PMID 8394362)
- α2A-adrenoceptor [ADRA2A] (agonist, partial agonist; pKi 7.3; human; PMID 12388666)
- α2B-adrenoceptor [ADRA2B] (agonist, partial agonist; pKi 7.5; human; PMID 12388666)
- α2C-adrenoceptor [ADRA2C] (agonist; pKi 7.2; human; PMID 12388666)
- D1 receptor [DRD1] (agonist, full agonist; pKi 5.9-6.5; human; PMID 12388666, 1826762)
- D2 receptor [DRD2] (agonist, full agonist; pKi 7.5-7.6; human; PMID 12388666)
- D3 receptor [DRD3] (agonist, partial agonist; pKi 8.3; human; PMID 12388666, 1354163)
- D4 receptor [DRD4] (agonist, partial agonist; pKi 7.2; human; PMID 12388666)
- D5 receptor [DRD5] (agonist, full agonist; pKi 6.0-7.5; human; PMID 12388666, 1826762)